Organism: Homo sapiens

Regulation collected from pathway and interaction resources:
1. Signalling regulators without a cited paper, each acts on [this gene product]: AURKB [HPRD, PhosphoSite, iPTMnet]
2. Signalling regulators without a cited paper, each inhibits [this gene product]: PLCG1 [Wang]
3. AR (Androgen receptor) regulates transcription of [this gene product] [HTRIdb; PMID 20610535]
4. hsa-miR-1-3p targets the mRNA of [this gene product] [miRecords; PMID 15685193]
5. Phosphorylation at Ser261 by AURKB [HPRD, PhosphoSite]
6. Binding partners, no direction known: CASK [HuRI, IntAct; PMID 25416956, 29892012]; CDR2 [HuRI, IntAct; PMID 25416956, 32296183]; DBNL [HPRD, HuRI, IntAct, SPIKE; PMID 16189514, 19060904, 25416956]; FSD2 [HuRI, IntAct; PMID 25416956, 32296183]; GRB2 [HuRI, IntAct, SPIKE; PMID 20936779, 32296183]; HCLS1 [HPRD, HuRI, IntAct, SPIKE; PMID 16189514, 25416956, 31515488, 32296183, 16713569]; HMBOX1 [HuRI, IntAct; PMID 25416956, 32296183]; KRT40 [HuRI, IntAct; PMID 25416956, 32296183]; LDOC1 [HuRI, IntAct; PMID 25416956, 31515488, 32296183]; MAGEA11 [HPRD, InnateDB, SPIKE; PMID 16189514]; MAGEA6 [HuRI, IntAct; PMID 25416956, 32296183]; NECAB2 [HuRI, IntAct; PMID 25416956, 32296183]; PNMA1 [HuRI, IntAct; PMID 25416956, 32296183]; PPP1CA [HINT, IntAct; PMID 19389623, 33961781]; PPP1CB [HINT, HuRI, IntAct, SPIKE; PMID 17353931, 26496610, 27880917, 28330616, 33961781, 25416956, 27107012, 32296183, 17145710]; RINT1 [HuRI, IntAct; PMID 25416956, 32296183]; SH3GL1 [HPRD, HuRI, IntAct, SPIKE; PMID 16189514, 19060904, 32296183]; SORBS3 [HuRI, IntAct; PMID 25416956, 32296183]; TACC1 [HuRI, IntAct; PMID 25416956, 31515488]; TFIP11 [HuRI, IntAct; PMID 25416956, 31515488, 32296183]

Intercellular roles and location: intracellular

Target: SH2D4A
Identifier: Q9H788
Protein name: SH2 domain-containing protein 4A